Loccisano2011-pharmacokinetics of PFOA and PFOS in the monkey (BioModels MODEL2003190002)

Perfluoroalkyl acid carboxylates and sulfonates (PFAAs) have many consumer and industrial applications. The persistence and widespread distribution of these compounds in humans have brought them under intense scrutiny. Limited pharmacokinetic data is available in humans; however, human data exists for two communities with drinking water contaminated by PFAAs. Also, there is toxicological and pharmacokinetic data for monkeys, which can be quite useful for cross-species extrapolation to humans. The goal of this research was to develop a physiologically-based pharmacokinetic (PBPK) model for PFOA and PFOS for monkeys and then scale this model to humans in order to describe available human drinking water data. The monkey model simulations were consistent with available PK data for monkeys. The monkey model was then extrapolated to the human and then used to successfully simulate the data collected from residents of two communities exposed to PFOA in drinking water. Human PFOS data is minimal; however, using the half-life estimated from occupational exposure, our model exhibits reasonable agreement with the available human serum PFOS data. It is envisioned that our PBPK model will be useful in supporting human health risk assessments for PFOA and PFOS by aiding in understanding of human pharmacokinetics.

Model is encoded by Ruby and submitted to BioModels by Ahmad Zyoud
Publication: Evaluation and prediction of pharmacokinetics of PFOA and PFOS in the monkey and human using a PBPK model. | Loccisano AE, Campbell JL Jr, Andersen ME, Clewell HJ 3rd | Regulatory toxicology and pharmacology : RTP , 2/ 2011 , Volume 59 , Issue 1 , pages: 157-175 , PubMed ID: 21168463 | Center for Human Health Assessment, Hamner Institutes for Health Sciences, 6 Davis Drive, P.O. Box 12137, Research Triangle Park, NC 27709, United States. [e-mail removed] | Perfluoroalkyl acid carboxylates and sulfonates (PFAAs) have many consumer and industrial applications. The persistence and widespread distribution of these compounds in humans have brought them under intense scrutiny. Limited pharmacokinetic data is available in humans; however, human data exists for two communities with drinking water contaminated by PFAAs. Also, there is toxicological and pharmacokinetic data for monkeys, which can be quite useful for cross-species extrapolation to humans. The goal of this research was to develop a physiologically-based pharmacokinetic (PBPK) model for PFOA and PFOS for monkeys and then scale this model to humans in order to describe available human drinking water data. The monkey model simulations were consistent with available PK data for monkeys. The monkey model was then extrapolated to the human and then used to successfully simulate the data collected from residents of two communities exposed to PFOA in drinking water. Human PFOS data is minimal; however, using the half-life estimated from occupational exposure, our model exhibits reasonable agreement with the available human serum PFOS data. It is envisioned that our PBPK model will be useful in supporting human health risk assessments for PFOA and PFOS by aiding in understanding of human pharmacokinetics.

Format: SBML (L2V4)

Annotations: isDescribedBy (1 statement); PubMed 21168463; hasTaxon (1 statement); hasProperty (2 statements); NCIt Pharmacokinetics; Mathematical Modelling Ontology Physiologically based pharmacokinetic model